BNIP2 (BCL2/adenovirus E1B 19kDa interacting protein 2)
Signalling relations curated in SPIKE. Organism: Homo sapiens.

- Interacts with: BCL2 (Y2H) [PMID 17145710]; CREB3 (IP) [PMID 16189514]; CDC42 (IP) [PMID 16189514]; FGFR1 (IP) [PMID 16189514]; BNIP3L (Y2H) [PMID 10381623]; ARHGAP1 (IP) [PMID 16189514]